Drug metabolism in Homo sapiens (part 3 of 7)
Subsystem of Recon3D flux-consistent model, a genome-scale metabolic model of Homo sapiens, version 3.01. It holds 573 reactions and 55 genes.

- Oxygen + H+ + NADPH + atorvastatin-acid → H2O + NADP+ + 4-hydroxy-atorvastatin-acid / para-hydroxy-atorvastatin acid in the endoplasmic reticulum. oxidation of atorvastatin acid to 4-hydroxy-atorvastatin-acid in hepatocytes (EC 1.14.13.-, 1.14.14.1), encoded by CYP3A4 or CYP3A5 or CYP2C8. PMID 14531725, 9804052, 12036392, 15998357, 16388406, 18720283. liver microsomes metabolize atorvastatin to two important metabolites, i.e., ortho & para-hydroxy metabolites. CYP3A4 & 5 metabolize the lactone forms, while CYP2C8 for acid forms.
- Uridine-5'-Diphosphate-Glucuronate + atorvastatin-acid → Uridine Diphosphate + atorvastatin-acyl-glucuronide / G2 in the endoplasmic reticulum. glucuronidation of atorvastatin to atorvastatin acyl glucuronide (G2) in hepatocytes (EC 2.4.1.17), encoded by UGT1A3 or UGT1A4 or UGT1A1 or UGT1A8 or UGT2B7. PMID 17470524. G1, G2 & G3 were found as the glucuronidated products in human microsome experiment.
- atorvastatin-acyl-glucuronide / G2 → D-Glucuronate + atorvastatin-lactone in the endoplasmic reticulum. spontaneous conversion of glucuronide (G2) to lactone form of atorvastatin, no gene assigned. PMID 17470524. G1, G2 & G3 were found as the glucuronidated products in human microsome experiment.
- Oxygen + H+ + NADPH + atorvastatin-lactone → H2O + NADP+ + 2-hydroxy-atorvastatin-lactone / ortho-hydroxy-atorvastatin lactone in the endoplasmic reticulum. oxidation of atorvastatin lactone to 2-hydroxy-atorvastatin-lactone in hepatocytes (EC 1.14.13.-, 1.14.14.1), encoded by CYP3A4 or CYP3A5. PMID 14531725, 9804052, 12036392, 15998357, 16388406, 18720283. liver microsomes metabolize atorvastatin to two important metabolites, i.e., ortho & para-hydroxy metabolites. CYP3A4 & 5 metabolize the lactone forms, while CYP2C8 for acid forms.
- Uridine-5'-Diphosphate-Glucuronate + 2-hydroxy-atorvastatin-lactone / ortho-hydroxy-atorvastatin lactone → H+ + Uridine Diphosphate + 2-hydroxy-atorvastatin-lactone-glucuronide in the endoplasmic reticulum. glucuronidation of 2-hydroxy-atorvastatin-lactone in hepatocytes (EC 2.4.1.17), encoded by UGT1A3 or UGT1A4. PMID 17470524, 16258024. biliary route was the major route of atorvastatin ; its metabolites. 1% od orally administered atorvastatin was excreted in urine. Renal route is a minor route of elemination of atorvastatin ; its metabolites. ABCC2 aids in canalicular transport of this drug ; its metabolites. One proton added to product side for element ; charge balance.
- 2-hydroxy-atorvastatin-lactone-glucuronide [endoplasmic reticulum] ⇌ 2-hydroxy-atorvastatin-lactone-glucuronide [cytosol]. 2HATVLACGLUCitr, no gene assigned.
- H2O [cytosol] + ATP [cytosol] + 2-hydroxy-atorvastatin-lactone-glucuronide [cytosol] → H+ [cytosol] + ADP [cytosol] + Orthophosphate [cytosol] + 2-hydroxy-atorvastatin-lactone-glucuronide [extracellular space]. efflux of 2-hydroxy-atorvastatin-lactone-glucuronide into bile, encoded by ABCC2 or ABCB1. PMID 17470524, 16258024. biliary route was the major route of atorvastatin ; its metabolites. 1% od orally administered atorvastatin was excreted in urine. Renal route is a minor route of elemination of atorvastatin ; its metabolites. ABCC2 aids in canalicular transport of this drug ; its metabolites. Glucuronidated metabolites were found in the bile of t-tube drainage patients.
- Oxygen + H+ + NADPH + atorvastatin-lactone → H2O + NADP+ + 4-hydroxy-atorvastatin-lactone / para-hydroxy-atorvastatin lactone in the endoplasmic reticulum. oxidation of atorvastatin lactone to 4-hydroxy-atorvastatin-lactone in hepatocytes (EC 1.14.13.-, 1.14.14.1), encoded by CYP3A4 or CYP3A5. PMID 14531725, 9804052, 12036392, 15998357, 16388406, 18720283. liver microsomes metabolize atorvastatin to two important metabolites, i.e., ortho & para-hydroxy metabolites. CYP3A4 & 5 metabolize the lactone forms, while CYP2C8 for acid forms.
- Uridine-5'-Diphosphate-Glucuronate + atorvastatin-lactone → H+ + Uridine Diphosphate + atorvastatin-lactone-ether-glucuronide / G3 in the endoplasmic reticulum. glucuronidation of atorvastatin lactone to atorvastain lactone ether glucuronide (G3) in hepatocytes (EC 2.4.1.17), encoded by UGT1A3 or UGT1A4 or UGT1A1 or UGT1A8 or UGT2B7. PMID 17470524. G1, G2 & G3 were found as the glucuronidated products in human microsome experiment. One proton added to product side for element ; charge balance.
- H2O + atorvastatin-lactone-ether-glucuronide / G3 → D-Glucuronate + atorvastatin-lactone in the endoplasmic reticulum. spontaneous conversion of atorvastain lactone ether glucuronide (G3) to atorvastatin-lactone in hepatocytes, no gene assigned. PMID 17470524. G1, G2 & G3 were found as the glucuronidated products in human microsome experiment. Water molecule added to substrate side for element balance.
- atorvastatin-lactone [cytosol] ⇌ atorvastatin-lactone [endoplasmic reticulum]. ATVLACitr, no gene assigned.
- 2 Uridine-5'-Diphosphate-Glucuronate + atorvastatin-acid → 2 H+ + 2 Uridine Diphosphate + atorvastatin-ether-glucuronide -G1 in the endoplasmic reticulum. glucuronidation of atorvastatin to atorvastatin ether glucuronide (G1) in hepatocytes (EC 2.4.1.17), encoded by UGT1A3 or UGT1A4 or UGT1A9. PMID 17470524. G1, G2 & G3 were found as the glucuronidated products in human microsome experiment. Two protons added to product side for element & charge balance.
- 2 H2O + atorvastatin-ether-glucuronide -G1 → 2 D-Glucuronate + atorvastatin-acid in the endoplasmic reticulum. spontaneous conversion of atorvastatin ether glucuronide (G1) to atorvastatin-acid, no gene assigned. PMID 17470524. G1, G2 & G3 were found as the glucuronidated products in human microsome experiment. Two water molecules added to substrate side for element balance.
- Bicarbonate [cytosol] + atorvastatin-lactone [extracellular space] ⇌ Bicarbonate [extracellular space] + atorvastatin-lactone [cytosol]. uptake of atorvastatin-lactone into hepatocytes, encoded by SLCO1B1 or SLCO2B1. PMID 21942630. OATP1B1 & OATP2B1 aid in hepatic uptake of atorvastatin.
- atorvastatin-lactone [extracellular space] ⇌ atorvastatin-lactone [cytosol]. passive diffusion of atorvastatin lactone into hepatocytes, no gene assigned. PMID 21710988, 14531725. Atorvastatin, cerivastatin ; pitavastatin undergo more often passive diffusion. The intestinal permeability of atorvastatin is high at the physiologically relevant intestinal luminal pH of 6-6.5 ; predicts complete absoprtion (PMID: 14531725).
- H2O [cytosol] + ATP [cytosol] + atorvastatin-lactone [cytosol] → H+ [cytosol] + ADP [cytosol] + Orthophosphate [cytosol] + atorvastatin-lactone [extracellular space]. efflux of atorvastatin lactone by P-gp from the enterocytes into lumen (EC 3.6.3.44), encoded by ABCB1. PMID 15616150. Bogman et al. (2001) confirmed that simvastatin, lovastatin, ; atorvastatin were P-glycoprotein inhibitors, whereas pravastatin was not. The lactone form of all three statins (i.e., atorvastatin, lovastatin, ; simvastatin) exhibited more potent P-glycoprotein inhibition compared with their corresponding acid forms. The IC50 values were similar among the three lactones ; up to 10-fold lower compared with their acid form. Pravastatin (acid form only), although much more hydrophilic compared with other three statins in the acid form, showed similar weak inhibition.
- Bicarbonate [cytosol] + cerivastatin [extracellular space] ⇌ Bicarbonate [extracellular space] + cerivastatin [cytosol]. cerivastatin uptake by hepatocytes, encoded by SLCO1B1. PMID 20516252. OATP1B1, an organic anion antiporter, responsible for cerivastatin uptake by the hepatocytes.
- H2O [cytosol] + ATP [cytosol] + cerivastatin [cytosol] → H+ [cytosol] + ADP [cytosol] + Orthophosphate [cytosol] + cerivastatin [extracellular space]. efflux of cerivastatin by P-gp or BCRP from the enterocytes into lumen (EC 3.6.3.44), encoded by ABCB1 or ABCG2. PMID 20103563. Cerivastatin is a P-gp & BCRP substrate.
- H2O [cytosol] + ATP [cytosol] + cerivastatin [extracellular space] → H+ [cytosol] + ADP [cytosol] + Orthophosphate [cytosol] + cerivastatin [cytosol]. cerivastatin uptake by hepatocytes by active transport, no gene assigned. PMID 10976657. The observed high liver enrichment of cerivastatin can be explained by an active transport mechanism for hepatic uptake.
- cerivastatin [extracellular space] ⇌ cerivastatin [cytosol]. cerivastatin uptake by enterocytes, no gene assigned. PMID 10976657. transporter not identified, based on physiological evidence
- cerivastatin [cytosol] ⇌ cerivastatin [endoplasmic reticulum]. CRVSitr, no gene assigned.
- S-Adenosyl-L-Homocysteine + Oxygen + 2 H+ + NADPH + cerivastatin → S-Adenosyl-L-Methionine + NADP+ + Hydrogen Peroxide + cerivastatin-M1 in the endoplasmic reticulum. demethylation of cerivastatin to M1 in hepatocytes (EC 1.14.14.1, 1.14.13.-), encoded by CYP2C8 or CYP3A4. PMID 12433802, 9172950, 10976657, 20739906, 9804052, 11129127. The formation of M-23 was predominantly mediated by CYP2C8, whereas both CYP2C8 ; CYP3A4 catalyzed the formation of M-1. The HMG-CoA reductase inhibitory activity of the metabolites M-1, M-23 ; M-24 is similar to that of the parent drug, ; contributes 20 to 25%of totalHMG-CoAreductase inhibitory activity in plasma. CH2O not accounted for in product side, hence, methyl group acceptor (SAH) ; donor (SAM) added, additionally, h2o2 added instead of water for element balance.
- S-Adenosyl-L-Methionine + cerivastatin-M1-glucuronide → S-Adenosyl-L-Homocysteine + H+ + D-Glucuronate + cerivastatin-M22 in the endoplasmic reticulum. spontaneous conversion of glucuronide to cerivastatin-M22 in hepatocytes, no gene assigned. PMID 9172950, 11950779, 15801541. glucuronidation is a mjor pathway for inter-conversion of free acid form ; lactone forms, ; subsequent elimination of the drug. CH3 in reactant not accounted for, hence, methyl group acceptor (SAH) ; donor (SAM) added for element & charge balance.
- S-Adenosyl-L-Homocysteine + H+ + 13-O-desmethyl tacrolimus, 13-DMT or M-I → S-Adenosyl-L-Methionine + 13,31-O-Didesmethyl-tacrolimus in the endoplasmic reticulum. demethylation of 13-O-desmethyl-tacrolimus to 13,31-O-Didesmethyl-tacrolimus in hepatocytes, no gene assigned. PMID 12190331, 7536652, 17965516. First generation metabolites are those directly derived from tacrolimus ; are changed in one position (i.e., mono-demethylated, & hydroxy derivatives). Second generation metabolites are generated by further metabolism of first generation metabolites ; are modified in more than one position (i.e., di-demthylated, & epoxide derivative). Metabolic changes in certain positions, such as 13-O-demethylation, lead to secondary nonenzymatic rearrangement of the macrolide ring resulting in several isomers. One proton added to reactant side for element & charge balance.
- 13,31-O-Didesmethyl-tacrolimus [endoplasmic reticulum] ⇌ 13,31-O-Didesmethyl-tacrolimus [cytosol]. 13HTACRitr, no gene assigned.
- H2O [cytosol] + ATP [cytosol] + 13,31-O-Didesmethyl-tacrolimus [cytosol] → H+ [cytosol] + ADP [cytosol] + Orthophosphate [cytosol] + 13,31-O-Didesmethyl-tacrolimus [extracellular space]. efflux of 13,31-O-Didesmethyl-tacrolimus into bile, no gene assigned. PMID 10348790, 17965516, 12190331, 7534100. During an 11-day period, 78 to 95% of the oral dose was excreted predominantly in the feces (urinary excretion accounted for less than 3% of total radioactivity). In both urine ; feces, only trace amounts of unchanged drug were detected (0.3 ; 0.5%, respectively) indicating extensive metabolism. These data indicate that bile is the principal route of elimination. Renal clearance accounts for less than 1% of the total body clearance, suggesting that renal impairment is unlikely to affect the disposition of tacrolimus. The metabolites found in blood were demethyl-tacrolimus ; demethyl-hydroxy-ta
- 13,31-O-Didesmethyl-tacrolimus [cytosol] → 13,31-O-Didesmethyl-tacrolimus [extracellular space]. exit of 13,31-O-Didesmethyl-tacrolimus into hepatic vein, no gene assigned. PMID 10348790, 17965516, 12190331, 7534100. During an 11-day period, 78 to 95% of the oral dose was excreted predominantly in the feces (urinary excretion accounted for less than 3% of total radioactivity). In both urine ; feces, only trace amounts of unchanged drug were detected (0.3 ; 0.5%, respectively) indicating extensive metabolism. These data indicate that bile is the principal route of elimination. Renal clearance accounts for less than 1% of the total body clearance, suggesting that renal impairment is unlikely to affect the disposition of tacrolimus. The metabolites found in blood were demethyl-tacrolimus ; demethyl-hydroxy-ta
- S-Adenosyl-L-Methionine + cerivastatin-M23-glucuronide → S-Adenosyl-L-Homocysteine + H+ + D-Glucuronate + cerivastatin-M31 in the endoplasmic reticulum. spontaneous conversion of glucuronide to cerivastatin-M31 in hepatocytes, no gene assigned. PMID 9172950, 11950779, 15801541. glucuronidation is a mjor pathway for inter-conversion of free acid form ; lactone forms, ; subsequent elimination of the drug. CH3 in reactant not accounted for, hence, methyl group acceptor (SAH) ; donor (SAM) added for element & charge balance.
- S-Adenosyl-L-Homocysteine + H+ + 31-DMT or M-II, 31-O-desmethyl tacrolimus → S-Adenosyl-L-Methionine + 13,31-O-Didesmethyl-tacrolimus in the endoplasmic reticulum. demethylation of 31-O-desmethyl-tacrolimus to 13,31-O-Didesmethyl-tacrolimus in hepatocytes, no gene assigned. PMID 12190331, 7536652, 17965516. First generation metabolites are those directly derived from tacrolimus ; are changed in one position (i.e., mono-demethylated, & hydroxy derivatives). Second generation metabolites are generated by further metabolism of first generation metabolites ; are modified in more than one position (i.e., di-demthylated, & epoxide derivative). Metabolic changes in certain positions, such as 13-O-demethylation, lead to secondary nonenzymatic rearrangement of the macrolide ring resulting in several isomers. One proton added to reactant side for element & charge balance.
- Oxygen + S-Adenosyl-L-Methionine + H+ + NADPH + NAPQI + 3'-Phosphoadenylyl Sulfate → S-Adenosyl-L-Homocysteine + H2O + NADP+ + thiomethyl-conjugate-acetaminophen + Adenosine 3,5-Bismonophosphate in the endoplasmic reticulum. TMACMPhr, no gene assigned.
- S-Adenosyl-L-Homocysteine + H+ + Tacrolimus → S-Adenosyl-L-Methionine + 13-O-desmethyl tacrolimus, 13-DMT or M-I in the endoplasmic reticulum. demthylation of tacrolimus to 13-O-desmethyl tacrolimus in hepatocytes, no gene assigned. PMID 16501005, 12190331, 7536652, 1382896. Cytochrome P450 3A (CYP3A) is the subfamily of P450 isoforms responsible for the metabolism of tacrolimus (Sattler et al., 1992; Bader et al., 2000). Four primary metabolites ; four secondary metabolites have been identified in liver microsomal incubations (Iwasaki et al., 1993, 1995). The primary metabolites, which account for most of the metabolic clearance of tacrolimus, are 13-O-desmethyl tacrolimus (13-DMT or M-I), 15-O-desmethyl tacrolimus (15-DMT or M-III), 31-O-desmethyl tacrolimus (31-DMT or M-II), ; 12-hydroxy tacrolimus (12-HT or M-VI).
- S-Adenosyl-L-Homocysteine + H+ + 13-O-desmethyl tacrolimus, 13-DMT or M-I → S-Adenosyl-L-Methionine + 13,15-O-didesmethyl tacrolimus in the endoplasmic reticulum. demthylation of 13-O-desmethyl tacrolimus to 13,15-O-didesmethyl tacrolimus in hepatocytes, no gene assigned. PMID 16501005, 12190331, 7536652, 1382896. Cytochrome P450 3A (CYP3A) is the subfamily of P450 isoforms responsible for the metabolism of tacrolimus (Sattler et al., 1992; Bader et al., 2000). Four primary metabolites ; four secondary metabolites have been identified in liver microsomal incubations (Iwasaki et al., 1993, 1995). The primary metabolites, which account for most of the metabolic clearance of tacrolimus, are 13-O-desmethyl tacrolimus (13-DMT or M-I), 15-O-desmethyl tacrolimus (15-DMT or M-III), 31-O-desmethyl tacrolimus (31-DMT or M-II), ; 12-hydroxy tacrolimus (12-HT or M-VI). One proton added to reactant side for element 
- 13,15-O-didesmethyl tacrolimus [endoplasmic reticulum] ⇌ 13,15-O-didesmethyl tacrolimus [cytosol]. 1513TACRitr, no gene assigned.
- H2O [cytosol] + ATP [cytosol] + 13,15-O-didesmethyl tacrolimus [cytosol] → H+ [cytosol] + ADP [cytosol] + Orthophosphate [cytosol] + 13,15-O-didesmethyl tacrolimus [extracellular space]. efflux of 13,15-O-didesmethyl tacrolimus into intestinal lumen by ABC transporter, no gene assigned. PMID 12190331. The metabolites of tacrolimus are better substrates of another active transporter than the parent, thus avoiding inhibition of metabolite efflux by the high concentrations of the parent drug.
- 13,15-O-didesmethyl tacrolimus [cytosol] ⇌ 13,15-O-didesmethyl tacrolimus [extracellular space]. exit of 13,15-O-didesmethyl tacrolimus into portal blood, no gene assigned. PMID 12676880, 8732283. Tacrolimus is a drug with high permeability to the intestinal membrane ; the low oral dose, its absorption is considered to complete quickly in the upper intestine after oral administration. The authors have shown that tacrolimus is an intrinsically high-permeability drug, but shows significant site dependence in intestinal permeability. The permeability was found to be highest at jejunum followed by ileum ; colon. Tacrolimus is metabolized in the small intestine, ; the metabolites enter portal blood or lumen.
- 13-O-desmethyl tacrolimus, 13-DMT or M-I [endoplasmic reticulum] ⇌ 13-O-desmethyl tacrolimus, 13-DMT or M-I [cytosol]. 13DMTitr, no gene assigned.
- H2O [cytosol] + ATP [cytosol] + 13-O-desmethyl tacrolimus, 13-DMT or M-I [cytosol] → H+ [cytosol] + ADP [cytosol] + Orthophosphate [cytosol] + 13-O-desmethyl tacrolimus, 13-DMT or M-I [extracellular space]. efflux of 13-O-desmethyl tacrolimus into intestinal lumen by ABC transporter, no gene assigned. PMID 12190331. The metabolites of tacrolimus are better substrates of another active transporter than the parent, thus avoiding inhibition of metabolite efflux by the high concentrations of the parent drug.
- 13-O-desmethyl tacrolimus, 13-DMT or M-I [cytosol] ⇌ 13-O-desmethyl tacrolimus, 13-DMT or M-I [extracellular space]. exit of 13-O-desmethyl tacrolimus into portal blood, no gene assigned. PMID 12676880, 8732283. Tacrolimus is a drug with high permeability to the intestinal membrane ; the low oral dose, its absorption is considered to complete quickly in the upper intestine after oral administration. The authors have shown that tacrolimus is an intrinsically high-permeability drug, but shows significant site dependence in intestinal permeability. The permeability was found to be highest at jejunum followed by ileum ; colon. Tacrolimus is metabolized in the small intestine, ; the metabolites enter portal blood or lumen.
- S-Adenosyl-L-Homocysteine + H+ + 15-DMT or M-III, 15-O-desmethyl tacrolimus → S-Adenosyl-L-Methionine + 13,15-O-didesmethyl tacrolimus in the endoplasmic reticulum. demthylation of 15-O-desmethyl tacrolimus to 13,15-O-didesmethyl tacrolimus in hepatocytes, no gene assigned. PMID 12190331, 7536652, 17965516. First generation metabolites are those directly derived from tacrolimus ; are changed in one position (i.e., mono-demethylated, & hydroxy derivatives). Second generation metabolites are generated by further metabolism of first generation metabolites ; are modified in more than one position (i.e., di-demthylated, & epoxide derivative). Metabolic changes in certain positions, such as 13-O-demethylation, lead to secondary nonenzymatic rearrangement of the macrolide ring resulting in several isomers. One proton added to reactant side for element & charge balance.
- S-Adenosyl-L-Homocysteine + H+ + 15-DMT or M-III, 15-O-desmethyl tacrolimus → S-Adenosyl-L-Methionine + 15, 31-O-Didesmethyl-tacrolimus in the endoplasmic reticulum. demethylation of 15-O-desmethyl tacrolimus to 15, 31-O-Didesmethyl-tacrolimus in hepatocytes, no gene assigned. PMID 12190331, 7536652, 17965516. First generation metabolites are those directly derived from tacrolimus ; are changed in one position (i.e., mono-demethylated, & hydroxy derivatives). Second generation metabolites are generated by further metabolism of first generation metabolites ; are modified in more than one position (i.e., di-demthylated, & epoxide derivative). Metabolic changes in certain positions, such as 13-O-demethylation, lead to secondary nonenzymatic rearrangement of the macrolide ring resulting in several isomers. One proton added to reactant side for element & charge balance.
- 15, 31-O-Didesmethyl-tacrolimus [endoplasmic reticulum] ⇌ 15, 31-O-Didesmethyl-tacrolimus [cytosol]. 1531TACRitr, no gene assigned.
- H2O [cytosol] + ATP [cytosol] + 15, 31-O-Didesmethyl-tacrolimus [cytosol] → H+ [cytosol] + ADP [cytosol] + Orthophosphate [cytosol] + 15, 31-O-Didesmethyl-tacrolimus [extracellular space]. efflux of 15, 31-O-Didesmethyl-tacrolimus into bile, no gene assigned. PMID 10348790, 17965516, 12190331, 7534100. During an 11-day period, 78 to 95% of the oral dose was excreted predominantly in the feces (urinary excretion accounted for less than 3% of total radioactivity). In both urine ; feces, only trace amounts of unchanged drug were detected (0.3 ; 0.5%, respectively) indicating extensive metabolism. These data indicate that bile is the principal route of elimination. Renal clearance accounts for less than 1% of the total body clearance, suggesting that renal impairment is unlikely to affect the disposition of tacrolimus. The metabolites found in blood were demethyl-tacrolimus ; demethyl-hydroxy-ta
- 15, 31-O-Didesmethyl-tacrolimus [cytosol] → 15, 31-O-Didesmethyl-tacrolimus [extracellular space]. exit of 15, 31-O-Didesmethyl-tacrolimus into hepatic vein, no gene assigned. PMID 10348790, 17965516, 12190331, 7534100. During an 11-day period, 78 to 95% of the oral dose was excreted predominantly in the feces (urinary excretion accounted for less than 3% of total radioactivity). In both urine ; feces, only trace amounts of unchanged drug were detected (0.3 ; 0.5%, respectively) indicating extensive metabolism. These data indicate that bile is the principal route of elimination. Renal clearance accounts for less than 1% of the total body clearance, suggesting that renal impairment is unlikely to affect the disposition of tacrolimus. The metabolites found in blood were demethyl-tacrolimus ; demethyl-hydroxy-ta
- S-Adenosyl-L-Homocysteine + H+ + 31-DMT or M-II, 31-O-desmethyl tacrolimus → S-Adenosyl-L-Methionine + 15, 31-O-Didesmethyl-tacrolimus in the endoplasmic reticulum. demethylation of 31-O-desmethyl tacrolimus to 15, 31-O-Didesmethyl-tacrolimus in hepatocytes, no gene assigned. PMID 12190331, 7536652, 17965516. First generation metabolites are those directly derived from tacrolimus ; are changed in one position (i.e., mono-demethylated, & hydroxy derivatives). Second generation metabolites are generated by further metabolism of first generation metabolites ; are modified in more than one position (i.e., di-demthylated, & epoxide derivative). Metabolic changes in certain positions, such as 13-O-demethylation, lead to secondary nonenzymatic rearrangement of the macrolide ring resulting in several isomers. One proton added to reactant side for element & charge balance.
- S-Adenosyl-L-Homocysteine + H+ + Tacrolimus → S-Adenosyl-L-Methionine + 15-DMT or M-III, 15-O-desmethyl tacrolimus in the endoplasmic reticulum. demethylation of tacrolimus to 15-O-desmethyl tacrolimus in hepatocytes, no gene assigned. PMID 16501005, 12190331, 7536652, 1382896. Cytochrome P450 3A (CYP3A) is the subfamily of P450 isoforms responsible for the metabolism of tacrolimus (Sattler et al., 1992; Bader et al., 2000). Four primary metabolites ; four secondary metabolites have been identified in liver microsomal incubations (Iwasaki et al., 1993, 1995). The primary metabolites, which account for most of the metabolic clearance of tacrolimus, are 13-O-desmethyl tacrolimus (13-DMT or M-I), 15-O-desmethyl tacrolimus (15-DMT or M-III), 31-O-desmethyl tacrolimus (31-DMT or M-II), ; 12-hydroxy tacrolimus (12-HT or M-VI). One proton added to reactant side for element 
- 15-DMT or M-III, 15-O-desmethyl tacrolimus [endoplasmic reticulum] ⇌ 15-DMT or M-III, 15-O-desmethyl tacrolimus [cytosol]. 15DMTitr, no gene assigned.
- H2O [cytosol] + ATP [cytosol] + 15-DMT or M-III, 15-O-desmethyl tacrolimus [cytosol] → H+ [cytosol] + ADP [cytosol] + Orthophosphate [cytosol] + 15-DMT or M-III, 15-O-desmethyl tacrolimus [extracellular space]. efflux of 15-O-desmethyl tacrolimus into intestinal lumen by ABC transporter, no gene assigned. PMID 12190331. The metabolites of tacrolimus are better substrates of another active transporter than the parent, thus avoiding inhibition of metabolite efflux by the high concentrations of the parent drug.
- 15-DMT or M-III, 15-O-desmethyl tacrolimus [cytosol] ⇌ 15-DMT or M-III, 15-O-desmethyl tacrolimus [extracellular space]. exit of 15-O-desmethyl tacrolimus into portal blood, no gene assigned. PMID 12676880, 8732283. Tacrolimus is a drug with high permeability to the intestinal membrane ; the low oral dose, its absorption is considered to complete quickly in the upper intestine after oral administration. The authors have shown that tacrolimus is an intrinsically high-permeability drug, but shows significant site dependence in intestinal permeability. The permeability was found to be highest at jejunum followed by ileum ; colon. Tacrolimus is metabolized in the small intestine, ; the metabolites enter portal blood or lumen.
- S-Adenosyl-L-Homocysteine + H+ + Tacrolimus → S-Adenosyl-L-Methionine + 31-DMT or M-II, 31-O-desmethyl tacrolimus in the endoplasmic reticulum. demethylation of tacrolimus to 31-O-desmethyl tacrolimus in hepatocytes, no gene assigned. PMID 16501005, 12190331, 7536652, 1382896. Cytochrome P450 3A (CYP3A) is the subfamily of P450 isoforms responsible for the metabolism of tacrolimus (Sattler et al., 1992; Bader et al., 2000). Four primary metabolites ; four secondary metabolites have been identified in liver microsomal incubations (Iwasaki et al., 1993, 1995). The primary metabolites, which account for most of the metabolic clearance of tacrolimus, are 13-O-desmethyl tacrolimus (13-DMT or M-I), 15-O-desmethyl tacrolimus (15-DMT or M-III), 31-O-desmethyl tacrolimus (31-DMT or M-II), ; 12-hydroxy tacrolimus (12-HT or M-VI). One proton added to reactant side for element 
- 31-DMT or M-II, 31-O-desmethyl tacrolimus [endoplasmic reticulum] ⇌ 31-DMT or M-II, 31-O-desmethyl tacrolimus [cytosol]. 31DMTitr, no gene assigned.
- H2O [cytosol] + ATP [cytosol] + 31-DMT or M-II, 31-O-desmethyl tacrolimus [cytosol] → H+ [cytosol] + ADP [cytosol] + Orthophosphate [cytosol] + 31-DMT or M-II, 31-O-desmethyl tacrolimus [extracellular space]. efflux of 31-O-desmethyl tacrolimus into intestinal lumen by ABC transporter, no gene assigned. PMID 12190331. The metabolites of tacrolimus are better substrates of another active transporter than the parent, thus avoiding inhibition of metabolite efflux by the high concentrations of the parent drug.
- 31-DMT or M-II, 31-O-desmethyl tacrolimus [cytosol] ⇌ 31-DMT or M-II, 31-O-desmethyl tacrolimus [extracellular space]. exit of 31-O-desmethyl tacrolimus into portal blood, no gene assigned. PMID 12676880, 8732283. Tacrolimus is a drug with high permeability to the intestinal membrane ; the low oral dose, its absorption is considered to complete quickly in the upper intestine after oral administration. The authors have shown that tacrolimus is an intrinsically high-permeability drug, but shows significant site dependence in intestinal permeability. The permeability was found to be highest at jejunum followed by ileum ; colon. Tacrolimus is metabolized in the small intestine, ; the metabolites enter portal blood or lumen.
- S-Adenosyl-L-Homocysteine + Oxygen + 2 H+ + NADPH + cerivastatin-M23 → S-Adenosyl-L-Methionine + NADP+ + Hydrogen Peroxide + cerivastatin-M24 in the endoplasmic reticulum. demethylation of cerivastatin-M23 to M24 in hepatocytes (EC 1.14.14.1, 1.14.13.-), encoded by CYP2C8 or CYP3A4. PMID 10976657, 12433802, 9172950, 20739906, 9804052, 11129127. M-24 results from the combination of both reactions as a secondary minor metabolite that is not detectable in human plasma. The HMG-CoA reductase inhibitory activity of the metabolites M-1, M-23 ; M-24 is similar to that of the parent drug, ; contributes 20 to 25%of totalHMG-CoAreductase inhibitory activity in plasma. CH2O not accounted for in product side, hence, methyl group acceptor (SAH) ; donor (SAM) added, additionally, h2o2 added instead of water for element balance.
- cerivastatin-M24 [endoplasmic reticulum] ⇌ cerivastatin-M24 [cytosol]. CRVSM24itr, no gene assigned.
- H2O [cytosol] + ATP [cytosol] + cerivastatin-M24 [cytosol] → H+ [cytosol] + ADP [cytosol] + Orthophosphate [cytosol] + cerivastatin-M24 [extracellular space]. efflux of cerivastatin-M24 into bile, encoded by ABCG2. ABCG2 localized at the caanlicular side of hepatocytes, acts as an efflux transporter of cerivastatin.
- cerivastatin-M24 [cytosol] ⇌ cerivastatin-M24 [extracellular space]. exit of cerivastatin-M24 into hepatic vein, no gene assigned. PMID 10976657. both urinary ; biliary routes of elimination of the degradative metabolites of cerivastatin has been shown.
- 3 S-Adenosyl-L-Homocysteine + Oxygen + 4 H+ + NADPH + fluvastatin → 3 S-Adenosyl-L-Methionine + NADP+ + Hydrogen Peroxide + N-desisopropyl-fluvastatin in the endoplasmic reticulum. oxidation of fluvastatin to N-desisopropyl-fluvastatin in hepatocytes (EC 1.14.13.-), encoded by CYP2C9. PMID 10064574, 11368292, 8104114, 9804052. In vitro metabolism studies, using human liver microsomal preparations, have demonstrated that fluvastatin is metabolised to 3 primary metabolites, 5-hydroxy-fluvastatin, 6-hydroxy-fluvastatin ; N-desisopropyl-fluvastatin. Main enzymes involved are CYP2C9, CYP3A4, ; CYP2C8. The most relevant enzyme for in vivo metabolic clearance of fluvastatin is predicted to be CYP2C9, because it is the only one forming all three metabolites found in vivo. C3H6O not accounted for in the product side, hence, demethylation mechanism ; h2o2 production is assumed for element & charge balancing.
- N-desisopropyl-fluvastatin [cytosol] ⇌ N-desisopropyl-fluvastatin [endoplasmic reticulum]. DESFVSitr, no gene assigned.
- 5 S-Adenosyl-L-Homocysteine + 6 H+ + NADPH + pravastatin → 2 H2O + 5 S-Adenosyl-L-Methionine + NADP+ + desacyl dehydro-pravastatin in the endoplasmic reticulum. oxidation of pravastatin to desacyl pravastatin in hepatocytes (EC 1.14.13.-), encoded by CYP3A4. PMID 9929499, 1680649, 9804052, 11192474. CYP3A4 is involved in formation of hydroxy metabolites. Pravastatin yielded 12 different metabolites in urine, when administered orally. C5H12O3 is not accounted for in the product side. Everett et al, 1999, proposed the formation of desacyl pravastatin from pravastatin, where the product, i.e., desacyl pravastatin is formed via oxidation & aromatization. Desacyl pravastatin had completely lost the side chain, hence, demethylation mechanism is assumed here, oxygen at the product side & proton at the reactant side is added for elemental ; charge balance.
- desacyl dehydro-pravastatin [endoplasmic reticulum] ⇌ desacyl dehydro-pravastatin [cytosol]. DSPVSitr, no gene assigned.
- H2O [cytosol] + ATP [cytosol] + desacyl dehydro-pravastatin [cytosol] → H+ [cytosol] + ADP [cytosol] + Orthophosphate [cytosol] + desacyl dehydro-pravastatin [extracellular space]. efflux of desacyl dehydro-pravastatin into bile, encoded by ABCC2 or ABCG2 or ABCB11. PMID 16714062, 17177112. in contrast to the transporters for exit into hepatic vein not being identified, biliary transporters has been characterized. MRP2, BCRP & BSEP are involved in pravastatin & its metabolites transport into bile.
- desacyl dehydro-pravastatin [cytosol] ⇌ desacyl dehydro-pravastatin [extracellular space]. exit of desacyl dehydro-pravastatin into hepatic vein, no gene assigned. PMID 1680649, 11192473, 9804052, 16714062, 18563955. 12 different pravastatin metabolites has been detected in urine in case of humans, after oral administration of pravastatin. However, for this statin, both urine ; biliary excretion exists. Additionally, pravastatin undergoes extensive enterohepatic circulation, when exit is through biliary route.
- 3 S-Adenosyl-L-Homocysteine + Oxygen + 3 H+ + Tacrolimus → 3 S-Adenosyl-L-Methionine + 31-O-Desmethyl,19-Hydroxy,37, 39-Epoxy-tacrolimus in the endoplasmic reticulum. formation of epoxy derivative of tacrolimus in hepatocytes, no gene assigned. PMID 12190331, 7536652, 17965516, 16501005. First generation metabolites are those directly derived from tacrolimus ; are changed in one position (i.e., mono-demethylated, & hydroxy derivatives). Second generation metabolites are generated by further metabolism of first generation metabolites ; are modified in more than one position (i.e., di-demthylated, & epoxide derivative). Metabolic changes in certain positions, such as 13-O-demethylation, lead to secondary nonenzymatic rearrangement of the macrolide ring resulting in several isomers. Demethylation mechanism added in order to account for loss of methyl groups.
- 31-O-Desmethyl,19-Hydroxy,37, 39-Epoxy-tacrolimus [cytosol] ⇌ 31-O-Desmethyl,19-Hydroxy,37, 39-Epoxy-tacrolimus [endoplasmic reticulum]. EPOXTACitr, no gene assigned.
- S-Adenosyl-L-Homocysteine + Uridine-5'-Diphosphate-Glucuronate + 3-methoxy-acetaminophen → S-Adenosyl-L-Methionine + Uridine Diphosphate + glucuronide-conjugate of 3-methoxy-acetaminophen in the endoplasmic reticulum. glucuronidation of 3-methoxy-acetaminophen in hepatocytes (EC 2.4.1.17), encoded by UGT1A9 or UGT1A6 or UGT1A1. PMID 1026559, 11215692. A comparison has been made of the urinary metabolites of volunteers who had taken therapeutic doses of paracetamol with those of persons who had taken an overdose in an attempt to highlight the metabolic changes associated with massive doses. The urinary metabolites after a therapeutic dose of paracetamol were identified as free paracetamol, paracetamol sulphate, 3-hydroxy-paracetamol-3-sulphate, 3-methoxy-paracetamol sulphate, paracetamol glucuronide, 3-methoxy-paracetamol glucuronide, paracetamol 3-cysteine conjugate ; paracetamol 3-mercapturate. Demethylation mechanism added for element & c
- glucuronide-conjugate of 3-methoxy-acetaminophen [cytosol] ⇌ glucuronide-conjugate of 3-methoxy-acetaminophen [endoplasmic reticulum]. GLC3MEACPitr, no gene assigned.
- 2 S-Adenosyl-L-Homocysteine + Oxygen + H+ + NADPH + rosuvastatin → 2 S-Adenosyl-L-Methionine + NADP+ + Hydrogen Peroxide + N-desmethyl-rosuvastatin in the endoplasmic reticulum. demethylation of rosuvastatin in hepatocytes (EC 1.14.13.-), encoded by CYP2C9 or CYP2C19. PMID 14693307, 11256847, 22108655. A single abundant metabolite (N-desmethyl rosuvastatin) was formed in the hepatocytes; CYP2C9 was the primary isozyme involved, with lesser contributions from CYP2C19 ; no metabolism by CYP3A4. C2H6O not accounted for in product side, -2 charge more on product side, hence, methyl group acceptor (SAH) ; donor (SAM) added, additionally, h2o2 added instead of h2o to product side for element & charge balance.
- N-desmethyl-rosuvastatin [cytosol] ⇌ N-desmethyl-rosuvastatin [endoplasmic reticulum]. NDERSVitr, no gene assigned.
- S-Adenosyl-L-Homocysteine + Nitropyridine metabolite of nifedipine → S-Adenosyl-L-Methionine + acid metabolite of nifedipine in the endoplasmic reticulum. demethylation of nitropyridine metabolite of nifedipine in hepatocytes, no gene assigned. PMID 3203042, 12814972, 3609112. The most important site of oxidative drug metabolism of nifedipine is the hepatic cytochrome P-450 system, the activity of which can be altered by various factors. In vitro expriments suggested, CYP3A4 ; CYP3A5 both contribute to nifedipine biotransformation in human liver microsomes, with CYP3A5 being metabolically less active than CYP3A4 in general. Direct evidence of extensive trans-hepatic extraction of nifedipine in man has confirmed that the liver is the principal site of first pass metabolism.